Organism: Homo sapiens
Source: CollecTRI2
Regulator class: candidate transcription cofactor
Content: signed links from curated resources and from text mining of abstracts (ExTRI2); counts in brackets are statements of an increase or a decrease

Activated targets (27):
- ATF5 (activating transcription factor 5): ExTRI2; PMID 25512613
- BCL2 (BCL2 apoptosis regulator): ExTRI2; PMID 26861724
- CCL5 (C-C motif chemokine ligand 5): ExTRI2; PMID 17074812
- CCNA2 (cyclin A2): ExTRI2; PMID 27895463
- CCND1 (cyclin D1): ExTRI2 (5 up, 0 down); PMID 30451112, 20512928, 24460265
- CDC25A (cell division cycle 25A): ExTRI2; PMID 27895463
- CDH1 (cadherin 1): ExTRI2 (4 up, 1 down); PMID 31322229, 32236580
- CDK2 (cyclin dependent kinase 2): ExTRI2 (4 up, 0 down); PMID 20512928, 27895463
- CEBPA (CCAAT enhancer binding protein alpha): ExTRI2 (5 up, 0 down); PMID 25512613
- CREBBP (CREB binding lysine acetyltransferase): ExTRI2; PMID 14720327
- CTNNB1 (catenin beta 1): ExTRI2 (4 up, 3 down); PMID 24019581, 27903773, 23416699, 31322229, 23904219, 24395089, 30451112
- EP300 (EP300 lysine acetyltransferase): ExTRI2; PMID 14720327
- FOXP3 (forkhead box P3): ExTRI2 (2 up, 0 down); PMID 30917315
- LEF1 (lymphoid enhancer binding factor 1): ExTRI2 (2 up, 2 down); PMID 27903773, 22373574, 12556497, 24394665, 20194509
- MAP3K7 (mitogen-activated protein kinase kinase kinase 7): ExTRI2; PMID 25512613
- MMP2 (matrix metallopeptidase 2): ExTRI2; PMID 26269673
- MMP7 (matrix metallopeptidase 7): ExTRI2; PMID 30451112
- MMP9 (matrix metallopeptidase 9): ExTRI2 (2 up, 0 down); PMID 31364124, 27895463
- MYC (MYC proto-oncogene, bHLH transcription factor): ExTRI2; PMID 30451112
- PARP1 (poly(ADP-ribose) polymerase 1): ExTRI2; PMID 24460265
- PCNA (proliferating cell nuclear antigen): ExTRI2; PMID 24460265
- PPP1R1B (protein phosphatase 1 regulatory inhibitor subunit 1B): ExTRI2 (2 up, 0 down); PMID 32242231
- PXN (paxillin): ExTRI2; PMID 19840224
- TCF4 (transcription factor 4): ExTRI2 (2 up, 0 down); PMID 23416699, 30451112
- TGFB1 (transforming growth factor beta 1): ExTRI2; PMID 21928348
- TNFRSF11B (TNF receptor superfamily member 11b): ExTRI2; PMID 20200998
- YAP1 (Yes1 associated transcriptional regulator): ExTRI2; PMID 27979971

Repressed targets (24):
- CDCP1 (CUB domain containing protein 1): ExTRI2 (1 up, 1 down); PMID 31364124
- GRN (granulin precursor): ExTRI2; PMID 34618685
- MYB (MYB proto-oncogene, transcription factor): ExTRI2 (0 up, 4 down); PMID 34298020, 16055500, 18765672, 23935942
- HNF4A (hepatocyte nuclear factor 4 alpha): ExTRI2 (1 up, 2 down); PMID 24019581, 12556497, 23904219, 20194509
- YWHAZ (tyrosine 3-monooxygenase/tryptophan 5-monooxygenase activation protein zeta): ExTRI2; PMID 32236580
- VIM (vimentin): ExTRI2; PMID 31322229
- WNT1 (Wnt family member 1): ExTRI2; PMID 20116374
- SP7 (Sp7 transcription factor): ExTRI2; PMID 20116374
- MYBL1 (MYB proto-oncogene like 1): ExTRI2 (0 up, 2 down); PMID 16055500
- HTT (huntingtin): ExTRI2; PMID 32242231
- FOXO4 (forkhead box O4): ExTRI2 (0 up, 2 down); PMID 20874444
- AR (androgen receptor): ExTRI2; PMID 19514049
- MYCN (MYCN proto-oncogene, bHLH transcription factor): ExTRI2 (0 up, 2 down); PMID 28003306
- RUNX2 (RUNX family transcription factor 2): ExTRI2 (1 up, 2 down); PMID 20116374, 17952062
- MTOR (mechanistic target of rapamycin kinase): ExTRI2; PMID 34298020
- BGLAP (bone gamma-carboxyglutamate protein): ExTRI2 (0 up, 4 down); PMID 21928348, 20116374
- TP53 (tumor protein p53): ExTRI2 (2 up, 1 down); PMID 24926618, 14720327
- BMP1 (bone morphogenetic protein 1): ExTRI2; PMID 21928348
- NR4A2 (nuclear receptor subfamily 4 group A member 2): ExTRI2 (1 up, 4 down); PMID 27036119
- CCL2 (C-C motif chemokine ligand 2): ExTRI2 (0 up, 2 down); PMID 38008713
- PPARG (peroxisome proliferator activated receptor gamma): ExTRI2 (0 up, 3 down); PMID 17952062, 23316218, 19397478
- CASP3 (caspase 3): ExTRI2; PMID 22127415
- PPARA (peroxisome proliferator activated receptor alpha): ExTRI2; PMID 17656564
- MIR26A1 (microRNA 26a-1): ExTRI2; PMID 32926965

Targets with no sign in the literature, given a positive sign by the database's default rules (6):
- ESR1 (estrogen receptor 1): ExTRI2; PMID 33542078
- FOXO1 (forkhead box O1): ExTRI2; PMID 23144700
- FOXO3 (forkhead box O3): ExTRI2; PMID 20874444
- MAP1B (microtubule associated protein 1B): ExTRI2; PMID 19840224
- SMAD4 (SMAD family member 4): ExTRI2; PMID 19690946
- VEGFA (vascular endothelial growth factor A): ExTRI2; PMID 27035511

Regulator: NLK (nemo like kinase)
